# N-acetylgalactosamine-6-sulfatase
EC 3.1.6.4
Class: Hydrolases > Acting on ester bonds > Sulfuric-ester hydrolases
Systematic name: N-acetyl-D-galactosamine-6-sulfate 6-sulfohydrolase
Also called: chondroitin sulfatase; chondroitinase; galactose-6-sulfate sulfatase; acetylgalactosamine 6-sulfatase; N-acetylgalactosamine-6-sulfate sulfatase; N-acetylgalactosamine 6-sulfatase

Reaction:
- Hydrolysis of the 6-sulfate groups of the N-acetyl-D-galactosamine 6-sulfate units of chondroitin sulfate and of the D-galactose 6-sulfate units of keratan sulfate

Reactions in KEGG:
- G01945 + H2O <=> G01977 + Sulfate (R07806)

Pathways:
- Glycosaminoglycan degradation (map00531)
- Metabolic pathways (map01100)

Orthologs:
- N-acetylgalactosamine-6-sulfatase (GALNS, K01132): human GALNS

History:
- EC 3.1.6.4 created 1961

References:
- Epstein EH Jr and Leventhal ME. Steroid sulfatase of human leukocytes and epidermis and the diagnosis of recessive X-linked ichthyosis. J Clin Invest 67:1257-62 (1981) PMID:6939689
- Glossl J and Kresse H. Impaired degradation of keratan sulphate by Morquio A fibroblasts. Biochem J 203:335-8 (1982) PMID:6213226
- Lim CT and Horwitz AL. Purification and properties of human N-acetylgalactosamine-6-sulfate sulfatase. Biochim Biophys Acta 657:344-55 (1981) PMID:7213753
- Sorensen SH et al. Amphiphilic pig intestinal microvillus maltase/glucoamylase. Structure and specificity. Eur J Biochem 126:559-68 (1982) PMID:6814909
- Yutaka T et al. Galactose 6-sulfate sulfatase activity in Morquio syndrome. Clin Chim Acta 122:169-80 (1982) PMID:6809361
